Type: protein
Organism: Homo sapiens

Curated causal relations that act on it:
- PDPK1 (3-phosphoinositide-dependent protein kinase 1) up-regulates the activity of [this protein] by phosphorylation at Thr168 (SHRELSQtFCGSTAY).
  Evidence (PMID 16336268; in vitro): We elucidated the mechanism of regulation of [this protein] activity showing that autophosphorylation and PDK1 phosphorylation in the 'activation loop' are necessary for activation.
- [this protein] ([this protein]) up-regulates the activity of [this protein] by phosphorylation at Ser166 (PKSHRELsQTFCGST).
  Evidence (PMID 16336268; in vitro): We elucidated the mechanism of regulation of [this protein] activity showing that autophosphorylation and PDK1 phosphorylation in the 'activation loop' are necessary for activation.

Regulated entity: TSSK3
Identifier: Q96PN8
Protein name: Testis-specific serine/threonine-protein kinase 3